MNXR144708: isohexadecanoyl-UDP-glucosyltransferase (diglucosyl)

Reaction: UDP (MNXM1102128) + Diglucosyl-1,2 diisohexadecanoylglycerol (MNXM6243) = UDP-alpha-D-glucose (MNXM1364019) + Monoglucosyl-1,2 diisohexadecanoylglycerol (MNXM7538)
Not balanced or not checked.
Compounds:
- UDP (MNXM1102128; chebi:58223), C9H11N2O12P2, charge -3, SMILES O=C1C=CN([C@@H]2O[C@H](COP(=O)([O-])OP(=O)([O-])[O-])[C@@H](O)[C@H]2O)C(=O)N1
- Diglucosyl-1,2 diisohexadecanoylglycerol (MNXM6243; seedM:cpd15736)
- UDP-alpha-D-glucose (MNXM1364019; chebi:58885), C15H22N2O17P2, charge -2, SMILES O=C1C=CN([C@@H]2O[C@H](COP(=O)([O-])OP(=O)([O-])O[C@H]3O[C@H](CO)[C@@H](O)[C@H](O)[C@H]3O)[C@@H](O)[C@H]2O)C(=O)N1
- Monoglucosyl-1,2 diisohexadecanoylglycerol (MNXM7538; seedM:cpd15745)

The same reaction in each source database:
- ModelSEED rxn10279 (isohexadecanoyl-UDP-glucosyltransferase (diglucosyl)): UDP-glucose + Monoglucosyl-1,2 diisohexadecanoylglycerol = UDP + Diglucosyl-1,2 diisohexadecanoylglycerol
